Class: catalytic receptor

Ligands:
1. Endogenous: FGF-21 [FGF21] (agonist; pEC50 8.4; human; PMID 37562970)
2. Approved drug: catequentinib (inhibitor, inhibition, non-selective; pIC50 7.7; human)
3. Approved drug: erdafitinib (inhibitor, inhibition, non-selective; pIC50 8.9; human)
4. Approved drug: futibatinib (inhibitor, inhibition, non-selective; pIC50 8.4; human)
5. Approved drug: infigratinib (inhibitor, inhibition; pIC50 9.1; human; PMID 21936542)
6. Approved drug: nintedanib (inhibitor, inhibition; pIC50 7.2; human; PMID 18559524)
7. Approved drug: pazopanib (inhibitor, inhibition; pIC50 7.1; human; PMID 18620382)
8. Approved drug: pemigatinib (inhibitor, inhibition; pIC50 7.0; human)
9. Approved drug: sorafenib (inhibitor, inhibition; pIC50 6.2; human; PMID 21613405)
10. Approved drug: sorafenib (inhibitor, inhibition; pIC50 6.2; human; PMID 15466206)
11. Approved drug: sunitinib (inhibitor, inhibition; pKi 6.1; human; PMID 12538485)
12. Approved drug: surufatinib (inhibitor, inhibition; pIC50 7.3; human)
13. Approved drug: tasurgratinib (inhibitor, inhibition; pIC50 8.2; human)
14. pegozafermin (agonist; pEC50 9.2; human; PMID 37562970)
15. BLU-9931 (inhibitor, inhibition; pIC50 6.2; human; PMID 25776529)
16. CEP-11981 (inhibitor, inhibition; pIC50 7.9; human; PMID 22148921)
17. LY2874455 (inhibitor, inhibition, family selective; pIC50 8.6; human; PMID 21900693)
18. MK-2461 (inhibitor, inhibition; pIC50 7.2; human; PMID 20145145)
19. PD166285 (inhibitor, inhibition; pKi 7.4; human; PMID 9400019)
20. PRN1371 (inhibitor, inhibition; pIC50 8.8; human; PMID 28665128)
21. PRN1371 (inhibitor, inhibition; pIC50 9.2; human; PMID 28665128)
22. SU-14813 (inhibitor, inhibition; pIC50 5.5; human; PMID 16891463)
23. SU11652 (inhibitor, inhibition; pIC50 6.8; human; PMID 12646019)
24. SU5402 (inhibitor, inhibition; pIC50 7.5; human; PMID 10602697)
25. TYRA-200 (inhibitor, inhibition; pKd 7.0-10.0; human)
26. brivanib (inhibitor, inhibition; pIC50 6.8; human; PMID 16570908)
27. brivanib (inhibitor, inhibition; pKd 8.3; human; PMID 22037378)
28. compound 29 [PMID: 36356320] (inhibitor, inhibition; pIC50 7.7; human; PMID 36356320)
29. compound 2c [PMID: 24900538] (inhibitor, inhibition; pIC50 8.1; human; PMID 24900538)
30. compound 7 [Nguyen et al., 2023] (inhibitor, inhibition; pIC50 7.1; human)
31. compound 7r [PMID: 26080733] (inhibitor, inhibition; pIC50 8.5; human; PMID 26080733)
32. compound 8h [PMID: 22765894] (inhibitor, inhibition; pIC50 8.2; human; PMID 22765894)
33. compound 8i [PMID: 22765894] (inhibitor, inhibition; pIC50 8.2; human; PMID 21613405)
34. compound 8i [PMID: 22765894] (inhibitor, inhibition, non-selective; pIC50 8.4; human; PMID 22765894)
35. dabogratinib (inhibitor, inhibition; pIC50 6.6; human; PMID 39258897)
36. derazantinib (inhibitor, inhibition, non-selective; pIC50 8.4; human; PMID 27627808)
37. dovitinib (inhibitor, inhibition; pIC50 8.0-8.1; human; PMID 19113866, 15598814)
38. fanregratinib (inhibitor, inhibition; pIC50 8.2; human)
39. fexagratinib (inhibitor, inhibition; pIC50 8.3-9.1; human; PMID 26080733)
40. lucitanib (inhibitor, inhibition; pIC50 8.1; human; PMID 22304225)
41. orantinib (inhibitor, inhibition; pIC50 5.7; human; PMID 19110422)
42. pexmetinib (inhibitor, inhibition; pIC50 7.6; human; PMID 27287719)
43. risimtinib (inhibitor, inhibition; pIC50 10.0; human)
44. rogaratinib (inhibitor, inhibition; pKi 7.9; human)
45. segigratinib (inhibitor, inhibition; pIC50 9.3; human; PMID 31438996)
46. tinengotinib (inhibitor, inhibition; pIC50 8.6; human)
47. toceranib (inhibitor, inhibition; pKi 6.3; human; PMID 12091352)
48. vepugratinib (inhibitor, inhibition; pIC50 6.8; human)
49. zoligratinib (inhibitor, inhibition; pIC50 8.0; human; PMID 25169980)

Rank order of potency: FGF-1, FGF-2, FGF-4 > FGF-5, FGF-6 (Human)

Target: fibroblast growth factor receptor 1
Family: Type V RTKs: FGF (fibroblast growth factor) receptor family
Genes: human FGFR1; mouse Fgfr1; rat Fgfr1